Relations of Homo sapiens N-acetoxyarylamine in HumanCyc, through Pathway Commons
Pathway Commons derived these pairs by rule from the database's reactions. Any PMIDs belong to those reactions, and may not test the pair.

N-acetoxyarylamine is produced from N-phenylhydroxylamine; acetyl-CoA(4-).